MNXR167517: reaction in the MetaNetX namespace

Reaction: N-(acetyl)-sphing-4-enine (MNXM1107513) + 1-hexadecanoyl-2-(9Z-octadecenoyl)-sn-glycero-3-phosphocholine (MNXM1108429) = 1-hexadecanoyl-sn-glycero-3-phosphocholine (MNXM1107742) + 1-(9Z-octadecenoyl)-N-(acetyl)-sphing-4-enine (MNXM145609)
Mass and charge balanced.
Compounds:
- N-(acetyl)-sphing-4-enine (MNXM1107513; chebi:46979), C20H39NO3, charge 0, SMILES CCCCCCCCCCCCC/C=C/[C@@H](O)[C@H](CO)NC(C)=O
- 1-hexadecanoyl-2-(9Z-octadecenoyl)-sn-glycero-3-phosphocholine (MNXM1108429; chebi:73001), C42H82NO8P, charge 0, SMILES CCCCCCCC/C=C\CCCCCCCC(=O)O[C@H](COC(=O)CCCCCCCCCCCCCCC)COP(=O)([O-])OCC[N+](C)(C)C
- 1-hexadecanoyl-sn-glycero-3-phosphocholine (MNXM1107742; chebi:72998), C24H50NO7P, charge 0, SMILES CCCCCCCCCCCCCCCC(=O)OC[C@@H](O)COP(=O)([O-])OCC[N+](C)(C)C
- 1-(9Z-octadecenoyl)-N-(acetyl)-sphing-4-enine (MNXM145609; chebi:76054), C38H71NO4, charge 0, SMILES CCCCCCCC/C=C\CCCCCCCC(=O)OC[C@H](NC(C)=O)[C@H](O)/C=C/CCCCCCCCCCCCC

The same reaction in each source database:
- Rhea 38755: 1-hexadecanoyl-2-(9Z-octadecenoyl)-sn-glycero-3-phosphocholine + N-(acetyl)-sphing-4-enine = 1-(9Z-octadecenoyl)-N-(acetyl)-sphing-4-enine + 1-hexadecanoyl-sn-glycero-3-phosphocholine
